gap junction alpha-10 protein
KEGG ortholog K07631
Symbol: GJA10

[Functional classification]
  KEGG Orthology (KO) > Not Included in Pathway or Brite > Unclassified: signaling and cellular processes > Structural proteins

[Genes in model organisms]
  Homo sapiens (human): GJA10
  Mus musculus (house mouse): Gja10
  Rattus norvegicus (rat): Gja10
  Danio rerio (zebrafish): gja10b, gja10a

[References]
  Sohl G et al. Expression of connexin genes in the human retina. BMC Ophthalmol 10:27 (2010) PMID:20979653
  Rackauskas M et al. Diversity and properties of connexin gap junction channels. Medicina (Kaunas) 46:1-12 (2010) PMID:20234156
  Cruciani V and Mikalsen SO. The vertebrate connexin family. Cell Mol Life Sci 63:1125-40 (2006) PMID:16568237
